hydroperoxy icosatetraenoate dehydratase
Rhea reaction RHEA:37943

Enzyme classification: EC 4.2.1.152, hydroperoxy icosatetraenoate dehydratase
Equation: (12R)-hydroperoxy-(5Z,8Z,10E,14Z)-eicosatetraenoate = 12-oxo-(5Z,8Z,10E,14Z)-eicosatetraenoate + H2O
Participants:
- (12R)-hydroperoxy-(5Z,8Z,10E,14Z)-eicosatetraenoate [12(R)-HPETE(1−)]: CHEBI:75230; formula C20H31O4, charge -1; SMILES CCCCC/C=C\C[C@H](/C=C/C=C\C/C=C\CCCC(=O)[O-])OO
- 12-oxo-(5Z,8Z,10E,14Z)-eicosatetraenoate [12-oxo-ETE(1−)]: CHEBI:75231; formula C20H29O3, charge -1; SMILES CCCCC/C=C\CC(=O)/C=C/C=C\C/C=C\CCCC(=O)[O-]
- H2O [water]: CHEBI:15377; formula H2O, charge 0; SMILES O
Reaction SMILES (left to right): CCCCC/C=C\C[C@H](/C=C/C=C\C/C=C\CCCC(=O)[O-])OO>>CCCCC/C=C\CC(=O)/C=C/C=C\C/C=C\CCCC(=O)[O-].[H]O[H]
Status: approved, chemically balanced.
Gene Ontology function: GO:0106256 hydroperoxy icosatetraenoate dehydratase activity
Cross-references: MetaCyc RXN-14943
Specific form of: a hydroperoxyeicosatetraenoate = an oxoeicosatetraenoate + H2O (RHEA:55556)

Enzymes curated in Swiss-Prot (3 proteins, 3 organisms):
- Homo sapiens (Human): ALOXE3, Hydroperoxide isomerase ALOXE3 (Q9BYJ1; physiological direction left-to-right; experimental; PMID:12881489, PMID:21558561)
- Mus musculus (Mouse): Aloxe3, Hydroperoxide isomerase ALOXE3 (Q9WV07; physiological direction left-to-right; by similarity)
- Rattus norvegicus (Rat): Aloxe3, Hydroperoxide isomerase ALOXE3 (D3ZKX9; physiological direction left-to-right; by similarity)

Literature: PMID:12881489
